Ortholog: nitric-oxide synthase, inducible
KEGG ortholog K13241
Symbol: NOS2
EC: 1.14.13.39

[Reactions catalysed]
- NADPH + 2 N(omega)-Hydroxyarginine + 2 Oxygen + H+ <=> NADP+ + 2 Nitric oxide + 2 L-Citrulline + 2 H2O (R00111)
- 2 L-Arginine + 4 Oxygen + 3 NADPH + 3 H+ <=> 2 Nitric oxide + 2 L-Citrulline + 3 NADP+ + 4 H2O (R00557)
- L-Arginine + Oxygen + NADPH + H+ <=> N(omega)-Hydroxyarginine + NADP+ + H2O (R00558)

[Pathways]
- Arginine biosynthesis (map00220)
- Arginine and proline metabolism (map00330)
- Metabolic pathways (map01100)
- Biosynthesis of secondary metabolites (map01110)
- Calcium signaling pathway (map04020)
- HIF-1 signaling pathway (map04066)
- Peroxisome (map04146)
- Apelin signaling pathway (map04371)
- Relaxin signaling pathway (map04926)
- Alzheimer disease (map05010)
- Amyotrophic lateral sclerosis (map05014)
- Pathways of neurodegeneration - multiple diseases (map05022)
- Pertussis (map05133)
- Leishmaniasis (map05140)
- Chagas disease (map05142)
- Toxoplasmosis (map05145)
- Amoebiasis (map05146)
- Tuberculosis (map05152)
- Pathways in cancer (map05200)
- Small cell lung cancer (map05222)

[Diseases]
- Esophageal cancer (H00017)
- Malaria (H00361)

[Functional classification]
- Enzymes > 1. Oxidoreductases > 1.14  Acting on paired donors, with incorporation or reduction of molecular oxygen > 1.14.13  With NADH or NADPH as one donor, and incorporation of one atom of oxygen into the other donor > 1.14.13.39  nitric-oxide synthase (NADPH)

[Genes in model organisms]
- Homo sapiens (human): NOS2
- Mus musculus (house mouse): Nos2
- Rattus norvegicus (rat): Nos2
- Danio rerio (zebrafish): nos2a, nos2b

[Cross-references]
- GO: 0004517

[References]
- Geller DA et al. Molecular cloning and expression of inducible nitric oxide synthase from human hepatocytes. Proc Natl Acad Sci U S A 90:3491-5 (1993) PMID:7682706
